Curated chemical-gene interactions, Comparative Toxicogenomics Database
Organism: Homo sapiens

The compound binds to protein:
- CNR1 (PMID 29549157)
- CNR2 (PMID 27936172)
- GNA13 (PMID 17876302)
- HRH4 (PMID 11181941)

The compound results in increased phosphorylation of protein:
- PLEK (PMID 8928743)

Interactions in context:
- (1-pentyl-1H-indol-3-yl)(2,2,3,3-tetramethylcyclopropyl)methanone metabolite promotes the reaction [CNR1 protein binds to the compound] (PMID 28087785)
- (1-pentyl-1H-indol-3-yl)(2,2,3,3-tetramethylcyclopropyl)methanone promotes the reaction [CNR1 protein binds to the compound] (PMID 28087785)
- 1-pentyl-1H-indole-3-carboxylic acid 8-quinolinyl ester promotes the reaction [CNR1 protein binds to the compound] (PMID 28087785)
- 3-(2-hydroxy-4-(1,1-dimethylheptyl)phenyl)-4-(3-hydroxypropyl)cyclohexanol promotes the reaction [CNR1 protein binds to the compound] (PMID 28087785)
- 3-(2-hydroxy-4-(1,1-dimethylheptyl)phenyl)-4-(3-hydroxypropyl)cyclohexanol promotes the reaction [the compound binds to CNR1 protein] (PMID 29549157, 32510591)
- 5F-CUMYL-PICA promotes the reaction [the compound binds to CNR1 protein] (PMID 29549157)
- AM 6527 promotes the reaction [the compound binds to CNR1 protein] (PMID 29549157)
- delta(9)-tetrahydrocannabinolic acid promotes the reaction [3-(2-hydroxy-4-(1,1-dimethylheptyl)phenyl)-4-(3-hydroxypropyl)cyclohexanol promotes the reaction [the compound binds to CNR1 protein]] (PMID 32510591)
- delta(9)-tetrahydrocannabinolic acid promotes the reaction [the compound binds to CNR1 protein] (PMID 32510591)
- Dronabinol promotes the reaction [the compound binds to CNR1 protein] (PMID 29549157)
- methyl 2-(1-(4-fluorobenzyl)-1H-indazole-3-carboxamido)-3-methylbutanoate analog promotes the reaction [the compound binds to CNR1 protein] (PMID 29549157)
- methyl 2-(1-(4-fluorobenzyl)-1H-indazole-3-carboxamido)-3-methylbutanoate promotes the reaction [the compound binds to CNR1 protein] (PMID 29549157)
- N-1-naphthalenyl-1-pentyl-1H-indazole-3-carboxamide promotes the reaction [the compound binds to CNR1 protein] (PMID 29549157)
- XLR-11 metabolite promotes the reaction [CNR1 protein binds to the compound] (PMID 28087785)
- XLR-11 promotes the reaction [CNR1 protein binds to the compound] (PMID 28087785)
- (1-pentyl-1H-indol-3-yl)(2,2,3,3-tetramethylcyclopropyl)methanone metabolite promotes the reaction [CNR2 protein binds to the compound] (PMID 28087785)
- (1-pentyl-1H-indol-3-yl)(2,2,3,3-tetramethylcyclopropyl)methanone promotes the reaction [CNR2 protein binds to the compound] (PMID 28087785)
- 3-(2-hydroxy-4-(1,1-dimethylheptyl)phenyl)-4-(3-hydroxypropyl)cyclohexanol promotes the reaction [CNR2 protein binds to the compound] (PMID 28087785)
- 3-(2-hydroxy-4-(1,1-dimethylheptyl)phenyl)-4-(3-hydroxypropyl)cyclohexanol promotes the reaction [the compound binds to CNR2 protein] (PMID 27936172, 29549157, 29906493)
- 4-hydroxy-N-desmethyltamoxifen inhibits the reaction [the compound binds to CNR2 protein] (PMID 27936172)
- 5F-CUMYL-PICA promotes the reaction [the compound binds to CNR2 protein] (PMID 29549157)
- afimoxifene inhibits the reaction [the compound binds to CNR2 protein] (PMID 27936172)
- AM 281 inhibits the reaction [the compound binds to CNR2 protein] (PMID 27936172)
- AM 6527 promotes the reaction [the compound binds to CNR2 protein] (PMID 29549157)
- cannabinoid CB2 receptor agonist ABK5 promotes the reaction [the compound binds to CNR2 protein] (PMID 30951717)
- delta(9)-tetrahydrocannabinolic acid inhibits the reaction [the compound binds to CNR2 protein] (PMID 32510591)
- Dronabinol promotes the reaction [the compound binds to CNR2 protein] (PMID 29549157)
- iodopravadoline inhibits the reaction [the compound binds to CNR2 protein] (PMID 27936172)
- methyl 2-(1-(4-fluorobenzyl)-1H-indazole-3-carboxamido)-3-methylbutanoate analog promotes the reaction [the compound binds to CNR2 protein] (PMID 29549157)
- methyl 2-(1-(4-fluorobenzyl)-1H-indazole-3-carboxamido)-3-methylbutanoate promotes the reaction [the compound binds to CNR2 protein] (PMID 29549157)
- N-1-naphthalenyl-1-pentyl-1H-indazole-3-carboxamide promotes the reaction [the compound binds to CNR2 protein] (PMID 29549157)
- ridaifen-B inhibits the reaction [the compound binds to CNR2 protein] (PMID 29906493)
- Tamoxifen inhibits the reaction [the compound binds to CNR2 protein] (PMID 27936172)
- XLR-11 metabolite promotes the reaction [CNR2 protein binds to the compound] (PMID 28087785)
- XLR-11 promotes the reaction [CNR2 protein binds to the compound] (PMID 28087785)
- [3-(2-hydroxy-4-(1,1-dimethylheptyl)phenyl)-4-(3-hydroxypropyl)cyclohexanol binds to and results in increased activity of GPR55 protein] affects the reaction [the compound binds to GNA13 protein] (PMID 17876302)
- Histamine promotes the reaction [the compound binds to HRH4 protein] (PMID 11181941)
- [7-benzylidenenaltrexone binds to and results in decreased activity of OPRM1 protein] which affects the localization of the compound (PMID 11413242)
- [chlornaltrexamine binds to and results in decreased activity of OPRM1 protein] which affects the localization of the compound (PMID 11413242)
- [clocinnamox binds to and results in decreased activity of OPRM1 protein] which affects the localization of the compound (PMID 11413242)
- [the compound co-treated with RAC2 protein] promotes the reaction [PLCG2 protein mutant form results in increased chemical synthesis of Inositol Phosphates] (PMID 27542411)
- [the compound co-treated with RAC2 protein] promotes the reaction [PLCG2 protein results in increased chemical synthesis of Inositol Phosphates] (PMID 27542411)
- PLCG2 protein mutant form results in decreased susceptibility to [RAC2 protein co-treated with the compound] (PMID 25903139)
- [RAC2 protein co-treated with the compound] results in increased activity of PLCG2 protein (PMID 25903139)
- [[RAC2 protein co-treated with the compound] results in increased activity of PLCG2 protein] which results in increased chemical synthesis of Inositol Phosphates (PMID 25903139)
- dioleoylphosphatidic acid analog promotes the reaction [the compound results in increased phosphorylation of PLEK protein] (PMID 8928743)
- Oleic Acid promotes the reaction [the compound results in increased phosphorylation of PLEK protein] (PMID 8928743)
- phosphatidylethanol analog promotes the reaction [the compound results in increased phosphorylation of PLEK protein] (PMID 8928743)
- the compound inhibits the reaction [Prostaglandin D2 binds to PTGDR protein] (PMID 9579725)
- Methohexital inhibits the reaction [the compound results in increased activity of RAC1 protein] (PMID 15263067)
- Pentobarbital inhibits the reaction [the compound results in increased activity of RAC1 protein] (PMID 15263067)
- Secobarbital inhibits the reaction [the compound results in increased activity of RAC1 protein] (PMID 15263067)
- Thiamylal inhibits the reaction [the compound results in increased activity of RAC1 protein] (PMID 15263067)

Effects on cell and tissue processes:
- [the compound results in increased positive regulation of phospholipase D activity] which results in increased activation of protein kinase C activity, in Blood Platelets (PMID 8928743)
- [[the compound results in increased positive regulation of phospholipase D activity] which results in increased activation of protein kinase C activity] which results in increased positive regulation of secretion, in Blood Platelets (PMID 8928743)
- 4-toluenesulfonyl fluoride inhibits the reaction [[the compound co-treated with Tetradecanoylphorbol Acetate] results in increased positive regulation of phospholipase A2 activity], in Blood Platelets (PMID 8928743)
- 4-toluenesulfonyl fluoride inhibits the reaction [[[the compound co-treated with Tetradecanoylphorbol Acetate] results in increased positive regulation of phospholipase A2 activity] which results in increased abundance of Arachidonic Acid], in Blood Platelets (PMID 8928743)
- Aristolochic Acids inhibits the reaction [[the compound co-treated with Tetradecanoylphorbol Acetate] results in increased positive regulation of phospholipase A2 activity], in Blood Platelets (PMID 8928743)
- Aristolochic Acids inhibits the reaction [[[the compound co-treated with Tetradecanoylphorbol Acetate] results in increased positive regulation of phospholipase A2 activity] which results in increased abundance of Arachidonic Acid], in Blood Platelets (PMID 8928743)
- Ethanol promotes the reaction [[the compound co-treated with Tetradecanoylphorbol Acetate] results in increased positive regulation of phospholipase A2 activity], in Blood Platelets (PMID 8928743)
- Ethanol promotes the reaction [[[the compound co-treated with Tetradecanoylphorbol Acetate] results in increased positive regulation of phospholipase A2 activity] which results in increased abundance of Arachidonic Acid], in Blood Platelets (PMID 8928743)
- [the compound co-treated with Tetradecanoylphorbol Acetate] results in increased positive regulation of phospholipase A2 activity, in Blood Platelets (PMID 8928743)
- [[the compound co-treated with Tetradecanoylphorbol Acetate] results in increased positive regulation of phospholipase A2 activity] which results in increased abundance of Arachidonic Acid, in Blood Platelets (PMID 8928743)
- the compound results in increased positive regulation of phospholipase A2 activity, in Blood Platelets (PMID 8928743)
- [the compound results in increased positive regulation of phospholipase A2 activity] which results in increased abundance of Arachidonic Acid, in Blood Platelets (PMID 8928743)
- Masoprocol inhibits the reaction [[the compound co-treated with Tetradecanoylphorbol Acetate] results in increased positive regulation of phospholipase A2 activity], in Blood Platelets (PMID 8928743)
- Masoprocol inhibits the reaction [[[the compound co-treated with Tetradecanoylphorbol Acetate] results in increased positive regulation of phospholipase A2 activity] which results in increased abundance of Arachidonic Acid], in Blood Platelets (PMID 8928743)
- Quercetin inhibits the reaction [[the compound co-treated with Tetradecanoylphorbol Acetate] results in increased positive regulation of phospholipase A2 activity], in Blood Platelets (PMID 8928743)
- Quercetin inhibits the reaction [[[the compound co-treated with Tetradecanoylphorbol Acetate] results in increased positive regulation of phospholipase A2 activity] which results in increased abundance of Arachidonic Acid], in Blood Platelets (PMID 8928743)
- Quinacrine inhibits the reaction [[the compound co-treated with Tetradecanoylphorbol Acetate] results in increased positive regulation of phospholipase A2 activity], in Blood Platelets (PMID 8928743)
- Quinacrine inhibits the reaction [[[the compound co-treated with Tetradecanoylphorbol Acetate] results in increased positive regulation of phospholipase A2 activity] which results in increased abundance of Arachidonic Acid], in Blood Platelets (PMID 8928743)
- Tetradecanoylphorbol Acetate promotes the reaction [the compound results in increased positive regulation of phospholipase A2 activity], in Blood Platelets (PMID 8928743)
- Tetradecanoylphorbol Acetate promotes the reaction [[the compound results in increased positive regulation of phospholipase A2 activity] which results in increased abundance of Arachidonic Acid], in Blood Platelets (PMID 8928743)
- [the compound co-treated with Calcium] results in increased positive regulation of phospholipase C activity, in Blood Platelets (PMID 8928743)
- [[the compound co-treated with Calcium] results in increased positive regulation of phospholipase C activity] which results in increased abundance of Diglycerides, in Blood Platelets (PMID 8928743)
- Ethanol inhibits the reaction [[the compound co-treated with Tetradecanoylphorbol Acetate] results in increased positive regulation of phospholipase D activity], in Blood Platelets (PMID 8928743)
- Ethanol inhibits the reaction [[[the compound co-treated with Tetradecanoylphorbol Acetate] results in increased positive regulation of phospholipase D activity] which results in increased abundance of Phosphatidic Acids], in Blood Platelets (PMID 8928743)
- Ethanol inhibits the reaction [the compound results in increased positive regulation of phospholipase D activity], in Blood Platelets (PMID 8928743)
- Ethanol inhibits the reaction [[the compound results in increased positive regulation of phospholipase D activity] which results in increased abundance of phosphatidylethanol], in Blood Platelets (PMID 8928743)
- [the compound co-treated with Tetradecanoylphorbol Acetate] results in increased positive regulation of phospholipase D activity, in Blood Platelets (PMID 8928743)
- [[the compound co-treated with Tetradecanoylphorbol Acetate] results in increased positive regulation of phospholipase D activity] which results in increased abundance of Phosphatidic Acids, in Blood Platelets (PMID 8928743)
- [[the compound co-treated with Tetradecanoylphorbol Acetate] results in increased positive regulation of phospholipase D activity] which results in increased abundance of phosphatidylethanol, in Blood Platelets (PMID 8928743)
- the compound promotes the reaction [Tetradecanoylphorbol Acetate results in increased positive regulation of phospholipase D activity], in Blood Platelets (PMID 8928743)
- the compound promotes the reaction [[Tetradecanoylphorbol Acetate results in increased positive regulation of phospholipase D activity] which results in increased abundance of Phosphatidic Acids], in Blood Platelets (PMID 8928743)
- the compound promotes the reaction [[Tetradecanoylphorbol Acetate results in increased positive regulation of phospholipase D activity] which results in increased abundance of phosphatidylethanol], in Blood Platelets (PMID 8928743)
- the compound results in increased positive regulation of phospholipase D activity, in Blood Platelets (PMID 8928743)
- [the compound results in increased positive regulation of phospholipase D activity] which results in increased abundance of Phosphatidic Acids, in Blood Platelets (PMID 8928743)
- [the compound results in increased positive regulation of phospholipase D activity] which results in increased abundance of phosphatidylethanol, in Blood Platelets (PMID 8928743)
- Quercetin inhibits the reaction [[the compound co-treated with Tetradecanoylphorbol Acetate] results in increased positive regulation of phospholipase D activity], in Blood Platelets (PMID 8928743)
- Quercetin inhibits the reaction [[[the compound co-treated with Tetradecanoylphorbol Acetate] results in increased positive regulation of phospholipase D activity] which results in increased abundance of Phosphatidic Acids], in Blood Platelets (PMID 8928743)
- Quercetin inhibits the reaction [the compound results in increased positive regulation of phospholipase D activity], in Blood Platelets (PMID 8928743)
- Quercetin inhibits the reaction [[the compound results in increased positive regulation of phospholipase D activity] which results in decreased abundance of Phosphatidic Acids], in Blood Platelets (PMID 8928743)
- Quinacrine inhibits the reaction [[the compound co-treated with Tetradecanoylphorbol Acetate] results in increased positive regulation of phospholipase D activity], in Blood Platelets (PMID 8928743)
- Quinacrine inhibits the reaction [[[the compound co-treated with Tetradecanoylphorbol Acetate] results in increased positive regulation of phospholipase D activity] which results in increased abundance of Phosphatidic Acids], in Blood Platelets (PMID 8928743)
- Tetradecanoylphorbol Acetate promotes the reaction [the compound results in increased positive regulation of phospholipase D activity], in Blood Platelets (PMID 8928743)
- Tetradecanoylphorbol Acetate promotes the reaction [[the compound results in increased positive regulation of phospholipase D activity] which results in increased abundance of Phosphatidic Acids], in Blood Platelets (PMID 8928743)
- Tetradecanoylphorbol Acetate promotes the reaction [[the compound results in increased positive regulation of phospholipase D activity] which results in increased abundance of phosphatidylethanol], in Blood Platelets (PMID 8928743)
- the compound results in increased positive regulation of Ras protein signal transduction, in Myeloid Progenitor Cells, Cell Line, Tumor (PMID 32587277)
- LAT2 protein inhibits the reaction [the compound results in increased positive regulation of Ras protein signal transduction], in Myeloid Progenitor Cells, Cell Line, Tumor (PMID 32587277)
- dioleoylphosphatidic acid analog promotes the reaction [the compound results in increased serotonin secretion by platelet], in Blood Platelets (PMID 8928743)
- Ethanol inhibits the reaction [[the compound co-treated with Tetradecanoylphorbol Acetate] results in increased serotonin secretion by platelet], in Blood Platelets (PMID 8928743)
- [the compound co-treated with Tetradecanoylphorbol Acetate] results in increased serotonin secretion by platelet, in Blood Platelets (PMID 8928743)
- the compound promotes the reaction [Calcium results in increased serotonin secretion by platelet], in Blood Platelets (PMID 8928743)
- the compound promotes the reaction [Tetradecanoylphorbol Acetate results in increased serotonin secretion by platelet], in Blood Platelets (PMID 8928743)
- the compound results in increased serotonin secretion by platelet, in Blood Platelets (PMID 8928743)
- Oleic Acid promotes the reaction [the compound results in increased serotonin secretion by platelet], in Blood Platelets (PMID 8928743)
- phosphatidylethanol analog promotes the reaction [the compound results in increased serotonin secretion by platelet], in Blood Platelets (PMID 8928743)
- Quercetin inhibits the reaction [[the compound co-treated with Tetradecanoylphorbol Acetate] results in increased serotonin secretion by platelet], in Blood Platelets (PMID 8928743)
- Quercetin inhibits the reaction [the compound results in increased serotonin secretion by platelet], in Blood Platelets (PMID 8928743)
- Quinacrine inhibits the reaction [[the compound co-treated with Tetradecanoylphorbol Acetate] results in increased serotonin secretion by platelet], in Blood Platelets (PMID 8928743)
- Tetradecanoylphorbol Acetate promotes the reaction [the compound results in increased serotonin secretion by platelet], in Blood Platelets (PMID 8928743)

Compound: Guanosine 5'-O-(3-Thiotriphosphate) (MeSH D016244)
